Regulator: ARID1B
Type: protein
Organism: Homo sapiens
Identifier: Q8NFD5
Protein name: AT-rich interactive domain-containing protein 1B

Targets:
- ARID1B is a component of BAF250b E3 ligase (complex). PMID 20086098
- ARID1B is a component of Muscle cell-specific SWI/SNF ARID1B variant (complex). PMID 11073988
- ARID1B is a component of SWI/SNF complex (complex). PMID 15627498
- ARID1B down-regulates the activity of Histone H2B (protein family) by ubiquitination. PMID 20086098